Pyridoxal 5'-phosphate salvage in Leifsonia xyli subsp. xyli (strain CTCB07)

Class: Cofactor metabolism

Sub-pathway: pyridoxal 5'-phosphate from pyridoxal
Step 1 of 1: Pyridoxal kinase PdxY, gene pdxY (Lxx10710), UniProt Q6AFC1, EC 2.7.1.35
  pyridoxal + ATP = pyridoxal 5'-phosphate + ADP + H(+) [RHEA:10224]
  Cofactors: Mg(2+)
  Function: Pyridoxal kinase involved in the salvage pathway of pyridoxal 5'-phosphate (PLP). Catalyzes the phosphorylation of pyridoxal to PLP.
  Evidence for the pathway: by sequence model
